MNXR192027: reaction in the MetaNetX namespace

Reaction: 9-cis-4-hydroxyretinoate (MNXM1107686) + NADP(+) (MNXM5) + H2O (WATER) = 9-cis-retinoate (MNXM1364383) + H(+) (MNXM1) + O2 (MNXM735438) + NADPH (MNXM738702)
Mass and charge balanced.
EC numbers: 1.14.13

The same reaction in each source database:
- SABIO-RK 14720: NADPH + O2 + 9-cis-Retinoic acid = H+ + H2O + NADP+ + 9-cis-4-Hydroxyretinoic acid
